Klf10 (MGI:MGI:1101353)
Organism: Mus musculus
Type: Gene Ontology causal activity model

Annotated activities:
- Klf10 has DNA binding [sequence similarity: PMID 15820306]
- Klf10 acts causally upstream of or within somatic stem cell population maintenance (acts on population of hematopoietic stem cell) [direct assay: PMID 19379700]
- Klf10 acts causally upstream of or within bone mineralization [mutant phenotype: PMID 15657444]
- Klf10 acts causally upstream of or within regulation of DNA-templated transcription [mutant phenotype: PMID 15657444]
- Klf10 acts causally upstream of or within positive regulation of osteoclast differentiation [mutant phenotype: PMID 15657444]